A KEGG ortholog group

## Functional classification
- KEGG Orthology (KO) > Brite Hierarchies > Protein families: metabolism > Protein phosphatases and associated proteins
- KEGG Orthology (KO) > Brite Hierarchies > Protein families: genetic information processing > Chromosome and associated proteins
- Protein phosphatases and associated proteins > Protein serine/threonine phosphatases > Phosphoprotein phosphatases (PPPs) > Protein phosphatase-1 > PP1-interacting proteins (PIPs)
- Chromosome and associated proteins > Eukaryotic type > Sister chromatid separation proteins > Aurora kinases > Regulators of Aurora kinases

Name of this ortholog: protein phosphatase inhibitor 2
KEGG ortholog K16833
Symbol: PPP1R2, IPP2

## Genes in model organisms
- Homo sapiens (human): PPP1R2B, PPP1R2, PPP1R2C
- Mus musculus (house mouse): Ppp1r2
- Drosophila melanogaster (fruit fly): 3L:complement(9834367..>9836805) I-2, CG6380
- Caenorhabditis elegans (nematode): szy-2
- Saccharomyces cerevisiae (budding yeast): GLC8
- Arabidopsis thaliana (thale cress): I-2
- Rattus norvegicus (rat): Ppp1r2
- Danio rerio (zebrafish): ppp1r2
- Oryza sativa japonica (Japanese rice): 4338349

## Cross-references
- GO: 0004864

## References
- Sousa-Canavez JM et al. Identification and domain mapping of Dictyostelium discoideum type-1 protein phosphatase inhibitor-2. Biochimie 89:692-701 (2007) doi:10.1016/j.biochi.2007.01.002
- Leach C et al. Phosphorylation of phosphatase inhibitor-2 at centrosomes during mitosis. J Biol Chem 278:26015-20 (2003) doi:10.1074/jbc.M300782200
